Organism: Homo sapiens

Complexes listed under this subunit:
- HOOK3 x2, FHIP1B, [this subunit] [PDB; PDB:8qat]
- FTS-Hook-FHIP cargo adaptor complex, FHIP1B-HOOK1/3 variant: HOOK3, FHIP1B, [this subunit], HOOK1 [ComplexPortal; PMID 32073997, 34882091, 14755292]
- FTS-Hook-FHIP cargo adaptor complex, FHIP1A-HOOK1/3 variant: FHIP1A, HOOK3, [this subunit], HOOK1 [ComplexPortal; PMID 32073997, 34882091, 14755292]

Subunit: AKTIP